Ortholog: sucrose porin
KEGG ortholog K16077
Symbol: scrY
